Relations of Homo sapiens SIRT5 in Comparative Toxicogenomics Database, through Pathway Commons
This database curates links between chemicals and genes. Its gene-to-gene pairs are inferred by rule, often only because both genes are linked to the same chemical, so the cited papers may not show a direct effect.

SIRT5 changes the state of CYP11A1 [PMID 22585829].
SIRT5 controls expression of CYP11A1 [PMID 22585829].
SIRT5 has its state changed by ABCC1 [PMID 12018890, 23052202, 26598702]; AQP9 [PMID 15336539, 16968895, 19100828, 23563754, 25953102, 26598702]; CSF3 [PMID 22940758, 26598702]; SLC2A1 [PMID 17064664, 26598702].
SIRT5 is affected by 17beta-estradiol [PMID 22574217, 32030086]; 2-methylcholine [PMID 21179406]; Arsenic Trioxide [PMID 26598702]; CGP 52608 [PMID 28238834]; N(alpha)-methyl-L-tryptophan [PMID 31054353]; Resveratrol [PMID 23557933]; Silver [PMID 26551752]; all-trans-retinoic acid [PMID 33167477]; atrazine [PMID 22378314]; benzo[a]pyrene [PMID 26238291, 27901495, 32234424]; bisphenol A [PMID 25181051, 32030086]; butanal [PMID 26079696]; cisplatin [PMID 30871063]; copper(II) sulfate [PMID 19549813]; cyclosporin A [PMID 25562108]; diisononyl phthalate [PMID 31423773]; methylmercury chloride [PMID 28001369]; pentanal [PMID 26079696]; potassium dichromate [PMID 23718831]; sunitinib [PMID 31533062]; urethane [PMID 28818685]; valproic acid [PMID 23179753].
SIRT5 is in a complex with RORA.